Pathway figure: Endoplasmic Reticulum Stress of Gut Enterocyte and Intestinal Diseases
Paper: Endoplasmic Reticulum Stress of Gut Enterocyte and Intestinal Diseases. Han Gao, et al. Front Mol Biosci. 2022;9:817392. PMC8988245, F2
Possible Homo sapiens genes, matched automatically to the figure's text: ATF4, MFN2, XBP1
Possible Mus musculus genes, matched automatically to the figure's text: Atf4, Mfn2, Xbp1

Caption: An illustration of MAMs and mitochondrial dysfunction in ER stress. MAMs are the ER membranes at the MERCs, which form a stable bridge between the ER membrane and the OMM, whose fusion is mediated by Mfn1, Mfn2, and Sig-1R. (A) Mfn2 is involved in alterations of mitochondrial morphology through binding to PERK and inhibiting PERK signaling. (B) As the local expression of chaperone proteins, Sig-1/BiP activates the IRE1/XBP1 signaling pathway via IRE1 dimerization. BI-1 resides on the MAMs and regulates mitochondrial Ca2+ concentration and apoptosis.
